Pathway figure: Directed natural product biosynthesis gene cluster capture and expression in the model bacterium Bacillus subtilis
Paper: Directed natural product biosynthesis gene cluster capture and expression in the model bacterium Bacillus subtilis. Yongxin Li, et al. Sci Rep. 2015;5:9383. PMC4894447, Figure 3

Caption: (A) Organization of the ami biosynthetic gene cluster in Bacillus subtilis 1779; (B) Proposed biosynthetic route to amicoumacins in B. subtilis 1779; (C) Postulated biosynthetic steps leading to hydroxymalonyl-ACP, which is a proposed PKS extender unit of the module 3. Domain abbreviations: A, adenylation; ACP, acyl carrier protein; AT, acyltransferase; C, condensation; E, epimerase; KR, ketoreductase; KS, ketosynthase; PCP, peptidyl carrier protein.
